A compound

## Properties
Formula: C61H101O9P
Exact mass: 1008.7183
Mol weight: 1009.423

## Reactions
GDP-mannose + di-trans,poly-cis-Undecaprenyl phosphate <=> GDP + this compound (R07257, EC 2.4.1.54)

## Classification
Lipids > PR  Prenol lipids > PR03 Polyprenols > PR0302 Bactoprenol monophosphates

The compound described above: D-Mannosyl-1-phosphoundecaprenol
KEGG compound C15542

## Cross-references
PubChem: 17396534
ChEBI: 29051 61760
NIKKAJI: J2.794.879K
